Organism: Homo sapiens
Source: UniProt tissue, tissue

Members (4):
CLUAP1, IL11RA, LIPG, PRUNE2

Category: Osteosarcoma cell lines